Organism: Yersinia pseudotuberculosis serotype IB (strain PB1/+)

Sub-pathway: L-leucine from 3-methyl-2-oxobutanoate
Step 1 of 4: 2-isopropylmalate synthase, gene leuA (YPTS_0698), UniProt B2K4C9, EC 2.3.3.13
  3-methyl-2-oxobutanoate + acetyl-CoA + H2O = (2S)-2-isopropylmalate + CoA + H(+) [RHEA:21524]
  Cofactors: Mn(2+)
  Location: Cytoplasm
  Evidence for the pathway: by sequence model
Step 2 of 4: 3-isopropylmalate dehydratase large subunit, gene leuC (YPTS_0696), UniProt B2K4C7, EC 4.2.1.33
  (2R,3S)-3-isopropylmalate = (2S)-2-isopropylmalate [RHEA:32287]
  Cofactors: [4Fe-4S] cluster
  Evidence for the pathway: by sequence model
Step 2 of 4: 3-isopropylmalate dehydratase small subunit, gene leuD (YPTS_0695), UniProt B2K4C6, EC 4.2.1.33
  (2R,3S)-3-isopropylmalate = (2S)-2-isopropylmalate [RHEA:32287]
  Function: Catalyzes the isomerization between 2-isopropylmalate and 3-isopropylmalate, via the formation of 2-isopropylmaleate.
  Evidence for the pathway: by sequence model

Pathway: L-leucine biosynthesis (amino-acid biosynthesis) in Yersinia pseudotuberculosis serotype IB (strain PB1/+).
